Organism: Homo sapiens
Category: Metabolic

## Proteins
Cytochrome P450 3A4 (CYP3A4, P08684)

## Compounds and other labels in the diagram
Liver

## Description
Metabolites of Isosulfan blue are predicted with biotransformer.

## References
PMID 35536252, PMID 11181494, PMID 3460094, PMID 3267210

Pathway: Isosulfan blue Predicted Metabolism Pathway (SMP0174796, PW176474)